Category: Cataract, congenital, cerulean type 1
Organism: Homo sapiens
Source: DisGeNet, disease

Members (4):
1. CRYBB2, CRYGD, MAF, MIP